ModelSEED biochemistry: compounds

4,4'-Bis(dimethylamino)benzophenone (cpd20524): formula C17H20N2O, charge 0, mass 268.0; SMILES CN(C)c1ccc(C(=O)c2ccc(N(C)C)cc2)cc1; InChIKey VVBLNCFGVYUYGU-UHFFFAOYSA-N; synonyms Michler's ketone; KEGG C19266
Levofuraltadone (cpd20525): formula C13H16N4O6, charge 0, mass 324.0; SMILES O=C1O[C@@H](CN2CCOCC2)CN1/N=C/c1ccc([N+](=O)[O-])o1; InChIKey YVQVOQKFMFRVGR-NGPAHMQLSA-N; synonyms 5-(Morpholinomethyl)-3-[(5-nitrofurfurylidene)amino]-2- oxazolidinone; KEGG C19267
Niridazole (cpd20526): formula C6H6N4O3S, charge 0, mass 214.0; SMILES O=C1NCCN1c1ncc([N+](=O)[O-])s1; InChIKey RDXLYGJSWZYTFJ-UHFFFAOYSA-N; KEGG C19268
5-Nitroacenaphthene (cpd20527): formula C12H9NO2, charge 0, mass 199.0; SMILES O=[N+]([O-])c1ccc2c3c(cccc13)CC2; InChIKey CUARLQDWYSRQDF-UHFFFAOYSA-N; KEGG C19269
2-Nitroanisole (cpd20528): formula C7H7NO3, charge 0, mass 153.0; SMILES COc1ccccc1[N+](=O)[O-]; InChIKey CFBYEGUGFPZCNF-UHFFFAOYSA-N; synonyms 1-nitro-2-methoxybenzene; o-Nitroanisole; KEGG C19270; MetaCyc CPD-17559
6-Nitrochrysene (cpd20529): formula C18H11NO2, charge 0, mass 273.0; SMILES O=[N+]([O-])c1cc2c3ccccc3ccc2c2ccccc12; InChIKey UAWLTQJFZUYROA-UHFFFAOYSA-N; KEGG C19271
Nifuradene (cpd20530): formula C8H8N4O4, charge 0, mass 224.0; SMILES O=C1NCCN1/N=C/c1ccc([N+](=O)[O-])o1; InChIKey VSVAVMVWTLLTCH-BJMVGYQFSA-N; synonyms 1-[(5-Nitrofurfurylidene)amino]-2-imidazolidinone; KEGG C19272
N-[4-(5-Nitro-2-furyl)-2-thiazolyl]acetamide (cpd20531): formula C9H7N3O4S, charge 0, mass 253.0; SMILES CC(=O)Nc1nc(-c2ccc([N+](=O)[O-])o2)cs1; InChIKey GYRMPDLIHUXUIG-UHFFFAOYSA-N; synonyms Furothiazole; KEGG C19273
Nitrogen mustard N-oxide (cpd20532): formula C5H11Cl2NO, charge 0, mass 171.0; SMILES C[N+]([O-])(CCCl)CCCl; InChIKey AFLXUQUGROGEFA-UHFFFAOYSA-N; KEGG C19274
Nitromethane (cpd20533): formula CH3NO2, charge 0, mass 61.0; SMILES C[N+](=O)[O-]; InChIKey LYGJENNIWJXYER-UHFFFAOYSA-N; KEGG C19275; MetaCyc CPD-8133
4-Nitropyrene (cpd20534): formula C16H9NO2, charge 0, mass 247.0; SMILES O=[N+]([O-])c1cc2cccc3ccc4cccc1c4c32; InChIKey UISKIUIWPSPSAV-UHFFFAOYSA-N; KEGG C19276
N-Nitrosodi-n-butylamine (cpd20535): formula C8H18N2O, charge 0, mass 158.0; SMILES CCCCN(CCCC)N=O; InChIKey YGJHZCLPZAZIHH-UHFFFAOYSA-N; synonyms N,N-Dibutylnitrosoamine; KEGG C19277
N-Nitrosodiethanolamine (cpd20536): formula C4H10N2O3, charge 0, mass 134.0; SMILES O=NN(CCO)CCO; InChIKey YFCDLVPYFMHRQZ-UHFFFAOYSA-N; KEGG C19278
N-Nitrosodi-n-propylamine (cpd20537): formula C6H14N2O, charge 0, mass 130.0; SMILES CCCN(CCC)N=O; InChIKey YLKFDHTUAUWZPQ-UHFFFAOYSA-N; KEGG C19279
3-(N-Nitrosomethylamino)propionitrile (cpd20538): formula C4H7N3O, charge 0, mass 113.0; SMILES CN(CCC#N)N=O; InChIKey HZDLDFBKYBGNHG-UHFFFAOYSA-N; synonyms 3-(Methylnitrosamino)propionitrile; KEGG C19280
N-Nitrosomethylethylamine (cpd20539): formula C3H8N2O, charge 0, mass 88.0; SMILES CCN(C)N=O; InChIKey RTDCJKARQCRONF-UHFFFAOYSA-N; KEGG C19281
N-Nitrosomethylvinylamine (cpd20540): formula C3H6N2O, charge 0, mass 86.0; SMILES C=CN(C)N=O; InChIKey AWZVYNHQGTZJIH-UHFFFAOYSA-N; KEGG C19282
N-Nitrosomorpholine (cpd20541): formula C4H8N2O2, charge 0, mass 116.0; SMILES O=NN1CCOCC1; InChIKey ZKXDGKXYMTYWTB-UHFFFAOYSA-N; KEGG C19283
N-Nitrosopiperidine (cpd20542): formula C5H10N2O, charge 0, mass 114.0; SMILES O=NN1CCCCC1; InChIKey UWSDONTXWQOZFN-UHFFFAOYSA-N; KEGG C19284
N-Nitrosopyrrolidine (cpd20543): formula C4H8N2O, charge 0, mass 100.0; SMILES O=NN1CCCC1; InChIKey WNYADZVDBIBLJJ-UHFFFAOYSA-N; KEGG C19285
N-Nitrososarcosine (cpd20544): formula C3H5N2O3, charge -1, mass 118.0; SMILES CN(CC(=O)[O-])N=O; InChIKey HJMPSKKJHVWPBK-UHFFFAOYSA-M; KEGG C19286
Oil Orange SS (cpd20545): formula C17H14N2O, charge 0, mass 262.0; SMILES Cc1ccccc1/N=N/c1c(O)ccc2ccccc12; InChIKey BQFCCCIRTOLPEF-VHEBQXMUSA-N; KEGG C19287
Palygorskite (cpd20546): formula H9AlFeMgO15Si4, charge 0; synonyms Attapulgite; KEGG C19288
Panfuran S (cpd20547): formula C11H11N5O5, charge 0, mass 293.0; SMILES O=[N+]([O-])c1ccc(/C=C/c2cnc(N(CO)CO)nn2)o1; InChIKey RQWQIVXLPCFXCO-OWOJBTEDSA-N; synonyms Dihydroxymethylfuratrizine; KEGG C19289
Phenazopyridine hydrochloride (cpd20548): formula C11H11ClN5, charge -1; SMILES Nc1ccc(/N=N/c2ccccc2)c(N)n1.[Cl-]; InChIKey QQBPIHBUCMDKFG-GEEYTBSJSA-M; KEGG C19290
Phenyl glycidyl ether (cpd20549): formula C9H10O2, charge 0, mass 150.0; SMILES c1ccc(OCC2CO2)cc1; InChIKey FQYUMYWMJTYZTK-UHFFFAOYSA-N; KEGG C19291
Talc (cpd20550): formula H2Mg3O12Si4, charge 0; KEGG C19292
Ponceau 3R (cpd20551): formula C19H17N2Na2O7S2, charge -1; SMILES Cc1cc(C)c(/N=N/c2c(O)c(S(=O)(=O)[O-])cc3cc(S(=O)(=O)[O-])ccc23)cc1C.[Na+].[NaH]; InChIKey ZACKGRTYZWEINS-BFUOAJNWSA-L; KEGG C19293
Ponceau MX (cpd20552): formula C18H15N2Na2O7S2, charge -1; SMILES Cc1ccc(/N=N/c2c(O)c(S(=O)(=O)[O-])cc3cc(S(=O)(=O)[O-])ccc23)c(C)c1.[Na+].[NaH]; InChIKey NZDMTNFFTLVJIV-HVARVCSCSA-L; synonyms Acid Red 26; KEGG C19294
Potassium bromate (cpd20553): formula BrKO3, charge 0; SMILES [K+].O=[Br-](=O)=O; InChIKey OCATYIAKPYKMPG-UHFFFAOYSA-M; KEGG C19295
1,3-Propane sultone (cpd20554): formula C3H6O3S, charge 0, mass 122.0; SMILES O=S1(=O)CCCO1; InChIKey FSSPGSAQUIYDCN-UHFFFAOYSA-N; KEGG C19296
Propiolactone (cpd20555): formula C3H4O2, charge 0, mass 72.0; SMILES O=C1CCO1; InChIKey VEZXCJBBBCKRPI-UHFFFAOYSA-N; synonyms beta-Propiolactone; KEGG C19297
Sodium ortho-phenylphenate (cpd20556): formula C12H10NaO, charge 1; SMILES Oc1ccccc1-c1ccccc1.[Na+]; InChIKey KSQXVLVXUFHGJQ-UHFFFAOYSA-N; KEGG C19298
Tetrafluoroethylene (cpd20557): formula C2F4, charge 0, mass 100.0; SMILES FC(F)=C(F)F; InChIKey BFKJFAAPBSQJPD-UHFFFAOYSA-N; KEGG C19299
Tetranitromethane (cpd20558): formula CN4O8, charge 0, mass 196.0; SMILES O=[N+]([O-])C([N+](=O)[O-])([N+](=O)[O-])[N+](=O)[O-]; InChIKey NYTOUQBROMCLBJ-UHFFFAOYSA-N; KEGG C19300; MetaCyc TETRANITROMETHANE
N-Nitroso-N-methylurethane (cpd20559): formula C4H8N2O3, charge 0, mass 132.0; SMILES CCOC(=O)N(C)N=O; InChIKey CAUBWLYZCDDYEF-UHFFFAOYSA-N; KEGG C19301
Thioacetamide (cpd20560): formula C2H5NS, charge 0, mass 75.0; SMILES CC(N)=S; InChIKey YUKQRDCYNOVPGJ-UHFFFAOYSA-N; KEGG C19302
4,4'-Thiodianiline (cpd20561): formula C12H12N2S, charge 0, mass 216.0; SMILES Nc1ccc(Sc2ccc(N)cc2)cc1; InChIKey ICNFHJVPAJKPHW-UHFFFAOYSA-N; synonyms 4,4'-Thiobisbenzenamine; KEGG C19303
Trichlormethine (cpd20563): formula C6H12Cl4N, charge -1; SMILES ClCCN(CCCl)CCCl.[Cl-]; InChIKey VEAUDLLZYJVHRI-UHFFFAOYSA-M; synonyms 2,2',2''-Trichlorotriethylamine hydrochloride; KEGG C19305
Trp-P-1 (cpd20564): formula C13H14N3, charge 1, mass 211.0; SMILES Cc1c(N)[nH+]c(C)c2c1[nH]c1ccccc12; InChIKey LVTKHGUGBGNBPL-UHFFFAOYSA-O; synonyms 3-Amino-1,4-dimethyl-5H-pyrido[4,3-b]indole; KEGG C19306
Trypan Blue (cpd20565): formula C34H24N6Na4O14S4, charge 0; SMILES Cc1cc(-c2ccc(/N=N/c3c(S(=O)(=O)[O-])cc4cc(S(=O)(=O)[O-])cc(N)c4c3O)c(C)c2)ccc1/N=N/c1c(S(=O)(=O)[O-])cc2cc(S(=O)(=O)[O-])cc(N)c2c1O.[Na+].[Na+].[Na+].[Na+]; InChIKey GLNADSQYFUSGOU-GPTZEZBUSA-J; KEGG C19307
Vanadium pentoxide (cpd20566): formula O5V2, charge 0; KEGG C19308
Vinyl acetate (cpd20567): formula C4H6O2, charge 0, mass 86.0; SMILES C=COC(C)=O; InChIKey XTXRWKRVRITETP-UHFFFAOYSA-N; synonyms 3-butenoate; but-3-enoate; vinylacetate; KEGG C19309; MetaCyc VINYL-ACETATE; reaction: H2O + Vinyl acetate <=> Formate + H+ + 2-Propen-1-ol (rxn22381)
4-Vinylcyclohexene (cpd20568): formula C8H12, charge 0, mass 108.0; SMILES C=CC1CC=CCC1; InChIKey BBDKZWKEPDTENS-UHFFFAOYSA-N; synonyms 4-Vinyl-1-cyclohexene; KEGG C19310
4-Vinylcyclohexene diepoxide (cpd20569): formula C8H12O2, charge 0, mass 140.0; SMILES C1CC2OC2CC1C1CO1; InChIKey OECTYKWYRCHAKR-UHFFFAOYSA-N; KEGG C19311
Acenaphthene (cpd20570): formula C12H10, charge 0, mass 154.0; SMILES c1cc2c3c(cccc3c1)CC2; InChIKey CWRYPZZKDGJXCA-UHFFFAOYSA-N; KEGG C19312
HTLV-1 basic zipper factor (cpd20571): synonyms HBZ; KEGG C19313
Acepyrene (cpd20572): formula C18H12, charge 0, mass 228.0; SMILES c1cc2ccc3ccc4c5c(cc(c1)c2c35)CC4; InChIKey LEYRJZXFRUAKLV-UHFFFAOYSA-N; synonyms 3,4-Dihydrocyclopenta[cd]pyrene; KEGG C19314
Acridine orange (cpd20573): formula C17H20N3, charge 1, mass 265.0; SMILES CN(C)c1ccc2cc3ccc(N(C)C)cc3[nH+]c2c1; InChIKey DPKHZNPWBDQZCN-UHFFFAOYSA-O; synonyms 3,6-Bis(dimethylamino)acridine; KEGG C19315
Allyl chloride (cpd20574): formula C3H5Cl, charge 0, mass 76.0; SMILES C=CCCl; InChIKey OSDWBNJEKMUWAV-UHFFFAOYSA-N; KEGG C19316
Allyl isothiocyanate (cpd20575): formula C4H5NS, charge 0, mass 99.0; SMILES C=CCN=C=S; InChIKey ZOJBYZNEUISWFT-UHFFFAOYSA-N; synonyms 2-propenyl isothiocyanate; 3-Isothiocyanato-1-propene; 3-isothiocyanato-1-propene; 3-isothiocyanatoprop-1-ene; AIT; AITC; Allylsenfoel; Mustard oil; KEGG C19317; MetaCyc CPD-19501; ChEBI 73224; reaction: 2-propenyl-thiohydroximate-O-sulfate => Sulfate + Allyl isothiocyanate (rxn43499)
Allyl isovalerate (cpd20576): formula C8H14O2, charge 0, mass 142.0; SMILES C=CCOC(=O)CC(C)C; InChIKey HOMAGVUCNZNWBC-UHFFFAOYSA-N; KEGG C19318
5-Aminoacenaphthene (cpd20577): formula C12H11N, charge 0, mass 169.0; SMILES Nc1ccc2c3c(cccc13)CC2; InChIKey JEUAWMJVEYFVNJ-UHFFFAOYSA-N; synonyms 5-Acenaphthenamine; KEGG C19319
1-Amino-2-methylanthraquinone (cpd20578): formula C15H11NO2, charge 0, mass 237.0; SMILES Cc1ccc2c(c1N)C(=O)c1ccccc1C2=O; InChIKey ZLCUIOWQYBYEBG-UHFFFAOYSA-N; KEGG C19320
2-Amino-4-nitrophenol (cpd20579): formula C6H6N2O3, charge 0, mass 154.0; SMILES Nc1cc([N+](=O)[O-])ccc1O; InChIKey VLZVIIYRNMWPSN-UHFFFAOYSA-N; KEGG C19321
2-Amino-5-nitrophenol (cpd20580): formula C6H6N2O3, charge 0, mass 154.0; SMILES Nc1ccc([N+](=O)[O-])cc1O; InChIKey DOPJTDJKZNWLRB-UHFFFAOYSA-N; KEGG C19322
4-Amino-2-nitrophenol (cpd20581): formula C6H6N2O3, charge 0, mass 154.0; SMILES Nc1ccc(O)c([N+](=O)[O-])c1; InChIKey WHODQVWERNSQEO-UHFFFAOYSA-N; KEGG C19323
2-Amino-5-nitrothiazole (cpd20582): formula C3H3N3O2S, charge 0, mass 145.0; SMILES Nc1ncc([N+](=O)[O-])s1; InChIKey MIHADVKEHAFNPG-UHFFFAOYSA-N; synonyms Aminonitrothiazole; KEGG C19324
11-Aminoundecanoic acid (cpd20583): formula C11H23NO2, charge 0, mass 201.0; SMILES [NH3+]CCCCCCCCCCC(=O)[O-]; InChIKey GUOSQNAUYHMCRU-UHFFFAOYSA-N; KEGG C19325
para-Anisidine (cpd20584): formula C7H9NO, charge 0, mass 123.0; SMILES COc1ccc(N)cc1; InChIKey BHAAPTBBJKJZER-UHFFFAOYSA-N; synonyms 1-Amino-4-methoxybenzene; 4-anisidine; 4-methoxyaniline; p-anisidine; KEGG C19326; MetaCyc CPD0-2527
Anthanthrene (cpd20585): formula C22H12, charge 0, mass 276.0; SMILES c1cc2ccc3cc4cccc5ccc6cc(c1)c2c3c6c54; InChIKey YFIJJNAKSZUOLT-UHFFFAOYSA-N; synonyms Dibenzo[cd,jk]pyrene; KEGG C19327
Antimony trisulfide (cpd20586): formula S3Sb2, charge 0; KEGG C19328
Apholate (cpd20587): formula C12H25N9P3, charge 1, mass 387.0; SMILES C1CN1P1(N2CC2)=NP(N2CC2)(N2CC2)=[NH+]P(N2CC2)(N2CC2)=N1; InChIKey PXZAWHSJYIECNQ-UHFFFAOYSA-O; KEGG C19329
para-Aramid fibrils (cpd20588): formula C14H10N2O2R2, charge 0; synonyms Kevlar 49; KEGG C19330
2-(1-Aziridinyl)ethanol (cpd20589): formula C4H10NO, charge 1, mass 87.0; SMILES OCC[NH+]1CC1; InChIKey VYONOYYDEFODAJ-UHFFFAOYSA-O; synonyms 1-Aziridineethanol; KEGG C19332
Aziridyl benzoquinone (cpd20590): formula C16H22N2O6, charge 0, mass 338.0; SMILES COCCOC1=C(N2CC2)C(=O)C(OCCOC)=C(N2CC2)C1=O; InChIKey ASWYYIAZATTZLB-UHFFFAOYSA-N; synonyms Benzoquinone aziridine; KEGG C19333
Azobenzene (cpd20591): formula C12H10N2, charge 0, mass 182.0; SMILES c1ccc(/N=N/c2ccccc2)cc1; InChIKey DMLAVOWQYNRWNQ-BUHFOSPRSA-N; KEGG C19334
11H-Benz[bc]aceanthrylene (cpd20592): formula C19H12, charge 0, mass 240.0; SMILES c1ccc2c3c4c(ccc5cccc(c54)C3)cc2c1; InChIKey YZLKDBSYQYEZSG-UHFFFAOYSA-N; KEGG C19335
Benz[l]aceanthrylene (cpd20593): formula C20H12, charge 0, mass 252.0; SMILES C1=Cc2c3c1cccc3cc1ccc3ccccc3c21; InChIKey ICRHCNSZHYPRNZ-UHFFFAOYSA-N; KEGG C19336
Benz[a]acridine (cpd20594): formula C17H11N, charge 0, mass 229.0; SMILES c1ccc2nc3ccc4ccccc4c3cc2c1; InChIKey JEGZRTMZYUDVBF-UHFFFAOYSA-N; KEGG C19337